Relations of Homo sapiens CENPB in Comparative Toxicogenomics Database, through Pathway Commons

CENPB is affected by 1-nitropyrene [PMID 19041380]; FR900359 [PMID 37730182]; acrylamide [PMID 32763439]; arsenite(3-) [PMID 23978223]; benzo[a]pyrene [PMID 27901495]; benzo[a]pyrene diol epoxide I [PMID 20382639]; bisphenol A [PMID 25181051, 29275510]; caffeine [PMID 35688186]; cisplatin [PMID 27594783]; cobalt dichloride [PMID 19320972, 19376846, 24386269]; iron dichloride [PMID 35984750]; lead(0) [PMID 19921347]; methylisothiazolinone [PMID 31629900]; potassium dichromate [PMID 23718831]; sodium arsenite [PMID 34032870]; temozolomide [PMID 31758290]; trichostatin A [PMID 28542535]; urethane [PMID 28818685]; valproic acid [PMID 29154799].